Metabolic pathways related to the differential metabolites identified in the BDE-3 groups
Metabolomics coupled with pathway analysis characterizes metabolic changes in response to BDE-3 induced reproductive toxicity in mice. Ziheng Wei, et al. Sci Rep. 2018;8:5423. PMC5882662, F6

Possible Homo sapiens genes, matched automatically to the figure's text: ACY1, CPT2, GIP
Possible Mus musculus genes, matched automatically to the figure's text: Acy1, Cpt2, Gip, Ltry
